Riboflavin metabolism in Papiliotrema laurentii
Subsystem of papla-GEM, a genome-scale metabolic model of Papiliotrema laurentii. It holds 8 reactions and 8 genes.

1. 3,4-dihydroxy-2-butanone-4-phosphate synthase, EC 4.1.99.12
   D-ribulose 5-phosphate => 2-hydroxy-3-oxobutyl phosphate + formate + H+  (cytoplasm)
   Genes: PAPLA_05155

2. riboflavin synthase, EC 2.5.1.78
   2-hydroxy-3-oxobutyl phosphate + 5-amino-6-(D-ribitylamino)uracil => 6,7-dimethyl-8-(1-D-ribityl)lumazine + 2 H2O + phosphate  (cytoplasm)
   Genes: PAPLA_05801

3. riboflavin synthase, EC 2.5.1.9
   2 6,7-dimethyl-8-(1-D-ribityl)lumazine => 5-amino-6-(D-ribitylamino)uracil + riboflavin  (cytoplasm)
   Genes: PAPLA_00955

4. GTP cyclohydrolase II, EC 3.5.4.25
   GTP + 3 H2O => 2,5-diamino-4-hydroxy-6-(5-phosphoribosylamino)pyrimidine + diphosphate + formate + 2 H+  (cytoplasm)
   Genes: PAPLA_00497

5. 2,5-diamino-6-ribosylamino-4(3H)-pyrimidinone 5'-phosphate reductase (NADPH), EC 1.1.1.302
   2,5-diamino-4-hydroxy-6-(5-phosphoribosylamino)pyrimidine + H+ + NADPH => 2,5-diamino-6-(5-phosphono)ribitylamino-4(3H)-pyrimidinone + NADP(+)  (cytoplasm)
   Genes: PAPLA_05408

6. 2,5-diamino-6-ribitylamino-4(3H)-pyrimidinone 5'-phosphate deaminase, EC 3.5.4.26, 5.4.99.28
   2,5-diamino-6-(5-phosphono)ribitylamino-4(3H)-pyrimidinone + H+ + H2O => 5-amino-6-(5-phosphoribitylamino)uracil + ammonium  (cytoplasm)
   Genes: PAPLA_02908

7. thiamin diphosphatase, EC 3.1.3.2
   2 H2O + TDP => H+ + 2 phosphate + thiamine  (extracellular)
   Genes: PAPLA_02832 or PAPLA_04156

8. thiamin phosphatase, EC 3.1.3.2
   H2O + TMP => phosphate + thiamine  (extracellular)
   Genes: PAPLA_02832 or PAPLA_04156

Genes: PAPLA_02908, PAPLA_05408, PAPLA_05155, PAPLA_00497, PAPLA_05801, PAPLA_00955, PAPLA_02832, PAPLA_04156